Pantoprazole Metabolism Pathway
Source: PathBank, through Pathway Commons. Organism: Homo sapiens.
Pathway Commons derived these pairs by rule from the database's reactions. Any PMIDs belong to those reactions, and may not test the pair.

Binary relations derived from the pathway's reactions:
- dihydrogen reacts with pantoprazole.

Genes (0): 
Small molecules (2): dihydrogen; pantoprazole